Curated chemical-gene interactions, Comparative Toxicogenomics Database
Organism: Rattus norvegicus

The compound results in decreased expression of protein:
- Ass1, Atp6v1a, Atp6v1b2 (PMID 19634143)
- Actc1, Phb1 (PMID 21136691)
- Gstp1 (PMID 12883709)

The compound results in increased expression of protein:
- Cs, Fxyd2, Gng12, Podxl (PMID 19634143)
- Atp7a (PMID 24927960)
- Prnp (PMID 22362149)

The compound results in increased expression of mRNA:
- Prnp, Slc31a1 (PMID 22362149)
- Atp7a (PMID 24927960)

The compound results in increased activity of protein:
- Casp3 (PMID 22362149)

The compound results in increased phosphorylation of protein:
- Rps6 (PMID 22492524)

The compound results in decreased activity of protein:
- Sod1 (PMID 22362149)

Interactions in context:
- the compound inhibits the reaction [Metformin results in increased phosphorylation of ACACA protein] (PMID 22492524)
- the compound inhibits the reaction [Streptozocin results in decreased expression of ACADM protein] (PMID 19634143)
- the compound inhibits the reaction [Streptozocin results in decreased expression of ACAT1 protein] (PMID 19634143)
- the compound inhibits the reaction [Streptozocin results in decreased expression of ACO2 protein] (PMID 19634143)
- the compound inhibits the reaction [Streptozocin results in increased expression of ACTN4 protein] (PMID 19634143)
- the compound inhibits the reaction [Streptozocin results in decreased expression of ACY1 protein] (PMID 19634143)
- the compound inhibits the reaction [Streptozocin results in decreased expression of AGXT2 protein] (PMID 19634143)
- the compound inhibits the reaction [Streptozocin results in increased expression of AIFM1 protein] (PMID 19634143)
- the compound inhibits the reaction [Streptozocin results in decreased expression of AK4 protein] (PMID 19634143)
- the compound inhibits the reaction [Streptozocin results in increased expression of AKR1A1 protein] (PMID 19634143)
- the compound inhibits the reaction [Streptozocin results in increased expression of ALDOB protein] (PMID 19634143)
- the compound inhibits the reaction [Streptozocin results in decreased expression of ANPEP protein] (PMID 19634143)
- the compound inhibits the reaction [Streptozocin results in increased expression of ANXA3 protein] (PMID 21136691)
- the compound inhibits the reaction [Streptozocin results in decreased expression of ANXA5 protein] (PMID 19634143)
- the compound inhibits the reaction [Streptozocin results in increased expression of ANXA5 protein] (PMID 21136691)
- the compound inhibits the reaction [Streptozocin results in increased expression of APOA1 protein] (PMID 19634143)
- the compound inhibits the reaction [Streptozocin results in decreased expression of AQP1 protein] (PMID 19634143)
- the compound inhibits the reaction [Streptozocin results in increased expression of ATP5F1A protein] (PMID 21136691)
- the compound inhibits the reaction [Streptozocin results in increased expression of ATP5F1B protein] (PMID 21136691)
- the compound inhibits the reaction [Streptozocin results in increased expression of ATP5MF protein] (PMID 19634143)
- the compound inhibits the reaction [Streptozocin results in increased expression of ATP5PO protein] (PMID 19634143)
- the compound inhibits the reaction [Streptozocin results in decreased expression of CALM3 protein] (PMID 19634143)
- the compound inhibits the reaction [Streptozocin results in decreased expression of CALR protein] (PMID 19634143)
- the compound inhibits the reaction [Streptozocin results in decreased expression of CCS mRNA] (PMID 24927960)
- the compound inhibits the reaction [Streptozocin results in decreased expression of CCS protein] (PMID 24927960)
- the compound inhibits the reaction [Streptozocin results in increased expression of CISD1 protein] (PMID 19634143)
- the compound inhibits the reaction [Streptozocin results in increased expression of CLU protein] (PMID 19634143)
- the compound inhibits the reaction [Streptozocin results in increased expression of COL6A1 protein] (PMID 19634143)
- the compound inhibits the reaction [Streptozocin results in increased expression of COL6A2 protein] (PMID 19634143)
- the compound inhibits the reaction [Streptozocin results in increased expression of COL6A3 protein] (PMID 19634143)
- the compound inhibits the reaction [Streptozocin results in increased expression of CPT2 protein] (PMID 21136691)
- the compound inhibits the reaction [Streptozocin results in decreased expression of CRYZ protein] (PMID 19634143)
- the compound inhibits the reaction [Streptozocin results in increased expression of CYC1 protein] (PMID 19634143)
- the compound promotes the reaction [Streptozocin results in decreased expression of CYP4A2 protein] (PMID 19634143)
- the compound inhibits the reaction [Streptozocin results in increased expression of DAO protein] (PMID 19634143)
- the compound inhibits the reaction [Streptozocin results in increased expression of DLAT protein] (PMID 21136691)
- the compound inhibits the reaction [Streptozocin results in increased expression of DLD protein] (PMID 21136691)
- the compound inhibits the reaction [Streptozocin results in increased expression of DLST protein] (PMID 19634143, 21136691)
- the compound inhibits the reaction [Streptozocin results in decreased expression of ENO1-PS1 protein] (PMID 19634143)
- the compound inhibits the reaction [Streptozocin results in increased expression of EPHX1 protein] (PMID 19634143)
- the compound inhibits the reaction [Streptozocin results in decreased expression of ETFA protein] (PMID 19634143)
- the compound inhibits the reaction [Streptozocin results in decreased expression of ETFB protein] (PMID 19634143)
- the compound inhibits the reaction [Streptozocin results in increased expression of FN1 mRNA] (PMID 16973718)
- the compound inhibits the reaction [Streptozocin results in increased expression of G6PC1 protein] (PMID 19634143)
- the compound inhibits the reaction [Streptozocin results in decreased expression of GATM protein] (PMID 19634143)
- the compound inhibits the reaction [Streptozocin results in decreased expression of GGT1 protein] (PMID 19634143)
- the compound inhibits the reaction [Streptozocin results in increased expression of GOT2 protein] (PMID 19634143)
- the compound inhibits the reaction [Streptozocin results in increased expression of GPX1 protein] (PMID 19634143)
- the compound inhibits the reaction [Streptozocin results in increased expression of GPX3 protein] (PMID 19634143)
- the compound inhibits the reaction [Streptozocin results in increased expression of GSTA2 protein] (PMID 19634143)
- the compound inhibits the reaction [Streptozocin results in decreased expression of GSTA3 protein] (PMID 19634143)
- the compound inhibits the reaction [Streptozocin results in increased expression of GSTT3 protein] (PMID 19634143)
- the compound inhibits the reaction [Streptozocin results in decreased expression of HAO2 protein] (PMID 19634143)
- the compound inhibits the reaction [Streptozocin results in decreased expression of HBB-B1 protein] (PMID 19634143)
- the compound inhibits the reaction [Streptozocin results in decreased expression of HSD17B10 protein] (PMID 21136691)
- the compound inhibits the reaction [Streptozocin results in decreased expression of HSPA5 protein] (PMID 19634143)
- the compound inhibits the reaction [Streptozocin results in decreased expression of HSPA9 protein] (PMID 19634143)
- the compound inhibits the reaction [Streptozocin results in decreased expression of HSPD1 protein] (PMID 19634143)
- the compound inhibits the reaction [Streptozocin results in increased expression of HSPD1 protein] (PMID 21136691)
- the compound inhibits the reaction [Streptozocin results in decreased expression of HSPE1 protein] (PMID 19634143)
- the compound inhibits the reaction [Streptozocin results in increased expression of HSPG2 protein] (PMID 19634143)
- the compound inhibits the reaction [Streptozocin results in increased expression of LDHB protein] (PMID 19634143, 21136691)
- the compound inhibits the reaction [Streptozocin results in increased expression of MDH1 protein] (PMID 21136691)
- the compound inhibits the reaction [Streptozocin results in decreased expression of MDH2 protein] (PMID 19634143)
- the compound inhibits the reaction [Streptozocin results in decreased expression of MME protein] (PMID 19634143)
- the compound inhibits the reaction [Streptozocin results in increased expression of NDR1 protein] (PMID 19634143)
- the compound inhibits the reaction [Streptozocin results in increased expression of NDUFA10 protein] (PMID 21136691)
- the compound inhibits the reaction [Streptozocin results in increased expression of NDUFAB1 protein] (PMID 19634143)
- the compound inhibits the reaction [Streptozocin results in increased expression of NDUFS2 protein] (PMID 19634143)
- the compound inhibits the reaction [Streptozocin results in increased expression of NDUFS4 protein] (PMID 19634143)
- the compound inhibits the reaction [Streptozocin results in increased expression of NDUFV2 protein] (PMID 19634143)
- the compound inhibits the reaction [Streptozocin results in increased expression of NIPSNAP protein] (PMID 19634143)
- the compound inhibits the reaction [Streptozocin results in increased expression of NNT protein] (PMID 19634143)
- the compound inhibits the reaction [Streptozocin results in decreased expression of OAT protein] (PMID 19634143)
- the compound inhibits the reaction [Streptozocin results in increased expression of OGDH protein] (PMID 19634143)
- the compound inhibits the reaction [Streptozocin results in increased expression of PC protein] (PMID 19634143)
- the compound inhibits the reaction [Streptozocin results in increased expression of PCK1 protein] (PMID 19634143)
- PRNP protein affects the susceptibility to the compound (PMID 22362149)
- the compound inhibits the reaction [Streptozocin results in increased expression of PYROXD2 protein] (PMID 19634143)
- the compound inhibits the reaction [Metformin results in decreased phosphorylation of RPS6 protein] (PMID 22492524)
- the compound inhibits the reaction [Streptozocin results in increased expression of SDHA protein] (PMID 19634143, 21136691)
- the compound inhibits the reaction [Streptozocin results in increased expression of SDHB protein] (PMID 19634143)
- the compound inhibits the reaction [Streptozocin results in increased expression of SERPINE1 mRNA] (PMID 16973718)
- the compound inhibits the reaction [Streptozocin results in increased expression of SFXN1 protein] (PMID 19634143)
- the compound inhibits the reaction [Streptozocin results in decreased expression of SLC22A6 protein] (PMID 19634143)
- the compound inhibits the reaction [Streptozocin results in increased expression of SLC25A10 protein] (PMID 19634143)
- the compound inhibits the reaction [Streptozocin results in increased expression of SLC25A3 protein] (PMID 19634143)
- the compound inhibits the reaction [Streptozocin results in increased expression of SLC25A5 protein] (PMID 19634143)
- the compound promotes the reaction [Streptozocin results in increased expression of SLC31A2 mRNA] (PMID 24927960)
- the compound promotes the reaction [Streptozocin results in increased expression of SLC31A2 protein] (PMID 24927960)
- the compound inhibits the reaction [Streptozocin results in decreased expression of SLC3A1 protein] (PMID 19634143)
- the compound inhibits the reaction [Streptozocin results in increased expression of SMAD4 mRNA] (PMID 16973718)
- Chlorpromazine inhibits the reaction [Copper inhibits the reaction [the compound results in decreased activity of SOD1 protein]] (PMID 22362149)
- Copper inhibits the reaction [the compound results in decreased activity of SOD1 protein] (PMID 22362149)
- Sucrose inhibits the reaction [Copper inhibits the reaction [the compound results in decreased activity of SOD1 protein]] (PMID 22362149)
- the compound inhibits the reaction [Streptozocin results in decreased expression of and results in decreased activity of SOD1 protein] (PMID 24927960)
- the compound inhibits the reaction [Streptozocin results in decreased expression of SOD1 protein] (PMID 19634143)
- the compound inhibits the reaction [Streptozocin results in decreased expression of SOD2 protein] (PMID 19634143)
- the compound inhibits the reaction [Streptozocin results in decreased expression of SOD3 mRNA] (PMID 16973718)
- the compound inhibits the reaction [Streptozocin results in decreased expression of SOD3 protein] (PMID 16973718)
- the compound inhibits the reaction [Streptozocin results in increased expression of TGFB1 mRNA] (PMID 16973718)
- the compound inhibits the reaction [Streptozocin results in increased expression of TINAG protein] (PMID 19634143)
- the compound inhibits the reaction [Streptozocin results in decreased expression of TTR protein] (PMID 19634143)
- the compound inhibits the reaction [Streptozocin results in increased expression of UQCRC1 protein] (PMID 19634143, 21136691)
- the compound inhibits the reaction [Streptozocin results in increased expression of VDAC1 protein] (PMID 19634143)
- the compound inhibits the reaction [Streptozocin results in increased expression of VDAC2 protein] (PMID 19634143)

Effects on cell and tissue processes:
- the compound inhibits the reaction [Streptozocin results in decreased cellular copper ion homeostasis], in Heart Ventricles, Myocytes, Cardiac (PMID 24927960)
- the compound results in increased positive regulation of cellular response to oxidative stress, in Heart Ventricles, Myocytes, Cardiac (PMID 24927960)

Compound: Trientine (MeSH D014266)
